Organism: Homo sapiens
Source: CollecTRI2
Regulator class: candidate transcription cofactor
Content: signed links from curated resources and from text mining of abstracts (ExTRI2); counts in brackets are statements of an increase or a decrease

Activated targets (5):
- AICDA (activation induced cytidine deaminase): ExTRI2; PMID 22570620
- GABARAPL1 (GABA type A receptor associated protein like 1): ExTRI2; PMID 32054419
- IGHD (immunoglobulin heavy constant delta): ExTRI2; PMID 34873043
- TAT (tyrosine aminotransferase): ExTRI2 (3 up, 0 down); PMID 10454543, 15620346
- TBP (TATA-box binding protein): ExTRI2; PMID 27180651

Repressed targets (3):
- HBA2 (hemoglobin subunit alpha 2): ExTRI2; PMID 36054783
- HTT (huntingtin): ExTRI2; PMID 31564557
- MST1R (macrophage stimulating 1 receptor): ExTRI2; PMID 18209063

Targets with no sign in the literature, given a positive sign by the database's default rules (5):
- PIN1 (peptidylprolyl cis/trans isomerase, NIMA-interacting 1): ExTRI2; PMID 32961044
- POLI (DNA polymerase iota): ExTRI2; PMID 21467039, 16908835
- ANKRD37 (ankyrin repeat domain 37): IntAct; PMID 23746844
- BSCL2 (BSCL2 lipid droplet biogenesis associated, seipin): ExTRI2; PMID 33304767
- LGALS1 (galectin 1): ExTRI2; PMID 21357739

Regulator: SUPT5H (SPT5 homolog, DSIF elongation factor subunit)
